Reaction: 8,9-EET hydrolase
KEGG reaction R07110

[Equation]
8,9-EET + H2O <=> 8,9-DHET

[Compounds]
  H2O (C00001, H2O)
  8,9-EET (C14769, C20H32O3)
  8,9-DHET (C14773, C20H34O4)

[Substrate-product pairs]
  8,9-EET / 8,9-DHET (RC01757)

[Pathways]
  Arachidonic acid metabolism (map00590)
  Metabolic pathways (map01100)

[Enzymes]
  4.2.1.65 3-cyanoalanine hydratase (EC 3.3.2.10)

[Orthologs]
  soluble epoxide hydrolase / lipid-phosphate phosphatase (EPHX2, K08726): human EPHX2

[Cross-references]
  RHEA: 44051
